Pathway: nitric oxide reduction
Organism: Aliivibrio fischeri (strain MJ11) (Vibrio fischeri)

Class: Nitrogen metabolism

Member: Nitric oxide reductase FlRd-NAD(+) reductase, gene norW (VFMJ11_1909), UniProt B5FG80, EC 1.18.1.-
  2 reduced [nitric oxide reductase rubredoxin domain] + NAD(+) + H(+) = 2 oxidized [nitric oxide reductase rubredoxin domain] + NADH [RHEA:42960]
  Cofactors: FAD
  Location: Cytoplasm
  Evidence for the pathway: by sequence model
